Curated chemical-gene interactions, Comparative Toxicogenomics Database
Organism: Homo sapiens

The compound results in increased activity of protein mutant form:
- CHRNA7 (PMID 10082212)

Interactions in context:
- the compound inhibits the reaction [Nicotine results in increased phosphorylation of and results in increased activity of AKT1 protein] (PMID 12511591)
- the compound inhibits the reaction [Nicotine results in decreased expression of CDK4 protein] (PMID 15231866)
- Carbachol inhibits the reaction [the compound binds to and results in decreased activity of [CHRNA4 protein binds to CHRNB2 protein]] (PMID 14645658)
- the compound binds to and results in decreased activity of [CHRNA4 protein binds to CHRNB2 protein] (PMID 14645658)
- the compound inhibits the reaction [1-Butanol binds to and results in increased activity of [CHRNA4 protein binds to CHRNB2 protein]] (PMID 12604691)
- the compound inhibits the reaction [epibatidine binds to [CHRNA4 protein binds to CHRNB2 protein]] (PMID 14645658)
- the compound results in decreased activity of [CHRNA4 protein binds to CHRNB2 protein] (PMID 14645658)
- CHRNA7 protein mutant form affects the susceptibility to the compound (PMID 10082212)
- the compound binds to and results in decreased activity of CHRNA7 protein (PMID 10082212)
- the compound inhibits the reaction [[5-iodo-3-(2-azetidinylmethoxy)pyridine binds to and results in increased activity of CHRNB2 protein] which results in decreased uptake of Calcium] (PMID 21715663)
- [Mecamylamine co-treated with the compound co-treated with Bungarotoxins] inhibits the reaction [Nicotine results in increased expression of CXCR4 protein] (PMID 20457658)

Effects on cell and tissue processes:
- the compound inhibits the reaction [Nicotine results in decreased anoikis], in Bronchi, Epithelial Cells, Cells, Cultured (PMID 12511591)
- the compound inhibits the reaction [Nicotine inhibits the reaction [Cisplatin results in increased apoptotic process]], in Lung, Epithelial Cells, Cell Line, Tumor (PMID 16601104)
- the compound inhibits the reaction [Nicotine inhibits the reaction [Paclitaxel results in increased apoptotic process]], in Lung, Epithelial Cells, Cell Line, Tumor (PMID 16601104)
- [the compound binds to and results in decreased activity of CHRNA4 protein] inhibits the reaction [Nicotine results in increased cell population proliferation], in Lung, Cell Line, Tumor (PMID 19139119)

Compound: Dihydro-beta-Erythroidine (MeSH D004079)
